Relations of Homo sapiens PA2G4 in Comparative Toxicogenomics Database, through Pathway Commons
Pathway Commons computed the links between genes from records about chemicals. Many just mean that two genes share a chemical or a treatment in the cited papers.

PA2G4 controls expression of AR [PMID 15994225]; ERBB2 [PMID 20379846].
PA2G4 has its expression controlled by PIK3CA [PMID 20453058].
PA2G4 has its state changed by AQP7 [PMID 11972053, 32406909]; AQP9 [PMID 11972053, 19341753, 32406909]; AS3MT [PMID 28537708, 32406909]; CTSL [PMID 23968587, 32406909]; GSTO1 [PMID 16930657, 32406909]; OGA; PNP [PMID 12928150, 19248796, 32406909]; SLCO1B1 [PMID 16479312, 32406909].
PA2G4 is affected by (-)-epigallocatechin 3-gallate [PMID 31195006]; 17beta-estradiol [PMID 16705744]; 2-amino-14,16-dimethyloctadecan-3-ol [PMID 32044396]; 4,4'-sulfonyldiphenol [PMID 34186270]; Bisphenol B [PMID 34186270]; CGP 52608 [PMID 28238834]; Cuprizon [PMID 34122009]; FR900359 [PMID 37730182]; Lactic Acid [PMID 30851411]; Selenium [PMID 19244175]; Vitamin E [PMID 19244175]; aflatoxin B1 [PMID 27153756]; all-trans-retinoic acid [PMID 16054129]; ampicillin [PMID 21632981]; aristolochic acid A [PMID 33212167]; arsenite(3-) [PMID 32406909]; belinostat [PMID 19606018]; benzatropine [PMID 34122009]; bicalutamide [PMID 15994225]; bisphenol A [PMID 31601247, 33221593, 33670352, 34186270, 37567409]; bisphenol F [PMID 34186270]; caffeine [PMID 35688186]; chloropicrin [PMID 26352163]; cisplatin [PMID 27392435]; cobalt dichloride [PMID 19376846].
PA2G4 is affected by cyclosporin A [PMID 25562108]; diethylstilbestrol [PMID 36621641]; enzyme inhibitor [PMID 23301498]; folic acid [PMID 21867686, 25629700]; fulvestrant [PMID 31601247]; genistein [PMID 16705744]; geraniol [PMID 27683099]; graphite [PMID 22157353]; hydrogen peroxide [PMID 21179406]; hydroquinone [PMID 17181942]; ivermectin [PMID 32959892]; piroxicam [PMID 21858171]; quercetin [PMID 15221776, 21632981]; ribonucleotide; silicon dioxide [PMID 25895662]; sodium arsenite [PMID 28595984, 30528433, 34032870]; sunitinib [PMID 31533062]; tanespimycin [PMID 31370342]; zinc sulfate [PMID 25162517].
PA2G4 is in a complex with G3BP1; KLK3; RORA.